Curated chemical-gene interactions, Comparative Toxicogenomics Database
Organism: Ciona intestinalis

Interactions in context:
- AS3MT protein results in increased methylation of the compound (PMID 19833739)

Compound: Arsenic (MeSH D001151)
